DVU3305 regulon
Desulfovibrio magneticus RS-1, RegPrecise 3

Regulator family: Fis
Regulator locus tag: DMR_10800
Regulog: DVU3305 - Desulfovibrionales
Regulator type: Transcription factor
Size: 5 genes in 2 operons
Method: comparative genomics reconstruction; positions are relative to the first gene's start codon

Regulated operons:
- DMR_10810. Sites: CGTTGCGAAACGCAACA at -148 (score 5.7); CGTTGCTTATTGCAACA at -103 (score 5.7). Genes: DMR_10810: ATP-dependent protease, response regulator receiver protein.
- DMR_10820-DMR_10830-DMR_10840-DMR_10850. Sites: TGTTGCAATAAGCAACG at -86 (score 5.7); TGTTGCGTTTCGCAACG at -41 (score 5.7). Genes: DMR_10820: hypothetical protein; DMR_10830: hypothetical protein; DMR_10840: hypothetical protein; DMR_10850: TSUP family transporter.
